Organism: Rattus norvegicus
Source: miRTarBase
Content: experimentally tested microRNA to target interactions; genes are those of the organism named

Repressed targets with strong evidence (1):
- Socs1 (suppressor of cytokine signaling 1): Western blot (site CAUAUACCCAGUAUCUUUGCACA); PMID 26617805

microRNA: hsa-miR-19a-3p
